Acetylation
Organism: Homo sapiens
Source: UniProt keyword, keyword

Members (3438):
1. A8MVJ9, A8MWL6, AAAS, AADAT, AAK1, AAR2, AARS1, AASS, AATF, ABAT, ABCB10, ABCB7, ABCD3, ABCF2, ABCF3, ABHD14B, ABHD5, ABI1, ABL1, ABL2, ABLIM3, ABRACL, ABT1, ACAA2, ACACA, ACAD10, ACAD11, ACAD8, ACAD9, ACADL, ACADM, ACADS, ACADSB, ACADVL, ACAT1, ACAT2, ACBD3, ACBD5, ACIN1, ACLY, ACO2, ACOT13, ACOT2, ACOT7, ACOT9, ACOX1, ACOX3, ACP1, ACSF2, ACSL1
2. ACSL5, ACSM1, ACSM3, ACSM5, ACSS1, ACSS2, ACSS3, ACTA1, ACTA2, ACTB, ACTC1, ACTG1, ACTG2, ACTL6A, ACTN1, ACTN3, ACTN4, ACTR1A, ACTR1B, ACTR2, ACTR3, ACTR6, ACTR8, ACYP1, ACYP2, ADA, ADAP1, ADAT3, ADD1, ADD3, ADH1A, ADH1B, ADH1C, ADH5, ADHFE1, ADISSP, ADK, ADNP, ADPRM, ADRM1, ADSL, AEBP2, AFAP1, AFDN, AFF1, AFF4, AFG2B, AGAP1, AGFG2, AGGF1
3. AGK, AGMAT, AGO3, AGPS, AGXT, AGXT2, AHCY, AHCYL1, AHCYL2, AHDC1, AHNAK, AHNAK2, AHR, AHSA1, AIF1, AIF1L, AIFM1, AIFM2, AIMP1, AK1, AK2, AK3, AK4, AKAP8L, AKR1A1, AKR1B1, AKR1B10, AKR1B15, AKR7A2, AKT1, AKT2, AKT3, ALDH1A1, ALDH1A3, ALDH1B1, ALDH1L1, ALDH1L2, ALDH2, ALDH3A1, ALDH3B1, ALDH4A1, ALDH5A1, ALDH6A1, ALDH7A1, ALDH9A1, ALDOA, ALDOB, ALDOC, ALKBH4, ALKBH5
4. ALS2, ALX1, ALYREF, AMACR, AMER1, ANAPC10, ANAPC16, ANAPC7, ANKFY1, ANKHD1, ANKRD13B, ANKRD17, ANKRD40, ANKRD54, ANKS1A, ANLN, ANO8, ANP32B, ANP32E, ANXA1, ANXA11, ANXA2, ANXA2P2, ANXA3, ANXA4, ANXA5, ANXA6, ANXA7, AP1B1, AP1M1, AP2B1, AP3D1, APBA3, APBB1, APC, APEH, APEX1, API5, APMAP, APOB, APOL2, APRT, AQR, ARCN1, ARF1, ARFGAP1, ARFGAP2, ARFGEF2, ARFIP1, ARFRP1
5. ARHGAP1, ARHGAP19, ARHGAP39, ARHGDIA, ARHGDIB, ARHGEF12, ARHGEF16, ARHGEF2, ARHGEF7, ARID1A, ARID1B, ARID2, ARID3B, ARIH1, ARL14EP, ARL6IP5, ARL8B, ARLN, ARMC1, ARMC8, ARMT1, ARNT, ARPC2, ARPC3, ARPC4, ARPC5, ARPP19, ARPP21, ASB9, ASCC3, ASCL1, ASH1L, ASH2L, ASL, ASNS, ASPSCR1, ASRGL1, ASS1, ATAD3A, ATAD3B, ATAT1, ATF2, ATF4, ATF5, ATF6B, ATF7IP, ATG12, ATG13, ATG3, ATG4B
6. ATG4C, ATG5, ATG7, ATG9A, ATIC, ATL1, ATL3, ATM, ATN1, ATOX1, ATP13A1, ATP1A1, ATP2A3, ATP2B1, ATP5F1A, ATP5F1B, ATP5F1C, ATP5F1D, ATP5F1E, ATP5F1EP2, ATP5ME, ATP5MF, ATP5MG, ATP5MK, ATP5PB, ATP5PD, ATP5PF, ATP5PO, ATP6V1A, ATP6V1C1, ATP6V1E1, ATP6V1G1, ATP9A, ATPSCKMT, ATRX, ATXN2L, AUH, AUP1, AURKB, BABAM1, BABAM2, BACE1, BAD, BAG2, BAG3, BAG6, BAHCC1, BAK1, BANF1, BANP
7. BAX, BAZ1B, BAZ2A, BAZ2B, BBS1, BBS7, BCAR1, BCAR3, BCAS2, BCAS3, BCAT1, BCAT2, BCKDHA, BCKDHB, BCKDK, BCL10, BCL11B, BCL2L2, BCL6, BCL9, BCL9L, BCLAF1, BCOR, BCR, BDH1, BECN1, BEGAIN, BEND5, BFSP1, BFSP2, BICC1, BICD2, BICRA, BID, BIN1, BIRC5, BLM, BLMH, BLOC1S2, BLOC1S5, BLVRA, BMAL1, BOD1L1, BOLA2, BPGM, BPHL, BPNT1, BPNT2, BPTF, BRAF
8. BRCA1, BRCC3, BRD1, BRD2, BRD3, BRD4, BRD7, BRD8, BRD9, BRI3BP, BRIP1, BRIX1, BRK1, BROX, BRPF1, BRPF3, BTK, BUB1B, BUB3, BUD31, BZW1, BZW2, C12orf57, C15orf39, C1QBP, C1orf198, C3orf33, C3orf38, C8orf33, C9orf85, CA1, CA2, CA3, CACYBP, CAD, CALB1, CALM1, CALM2, CALM3, CALML5, CALR, CALU, CAMK2D, CAMKK2, CAND1, CAND2, CANX, CAP1, CAP2, CAPG
9. CAPN1, CAPN2, CAPN7, CAPNS1, CAPRIN1, CAPZA1, CAPZA2, CAPZB, CARD6, CARHSP1, CARM1, CARMIL1, CARS1, CASP2, CASP3, CASP4, CASP7, CASP8, CASP8AP2, CAST, CAT, CAV1, CAVIN1, CAVIN2, CBR1, CBR3, CBR4, CBX3, CBX4, CBX5, CCAR2, CCDC12, CCDC186, CCDC25, CCDC28B, CCDC50, CCDC6, CCDC61, CCDC85B, CCDC85C, CCDC97, CCNA2, CCNB1, CCNDBP1, CCNL2, CCNQ, CCNT1, CCSAP, CCT2, CCT3
10. CCT4, CCT5, CCT6A, CCT7, CCT8, CCZ1, CCZ1B, CD2BP2, CDAN1, CDC20, CDC23, CDC25C, CDC37, CDC42EP2, CDC73, CDK1, CDK13, CDK19, CDK2, CDK4, CDK5, CDK6, CDK7, CDK9, CDKN1A, CDKN2A, CDKN2AIP, CDKN2AIPNL, CDKN2D, CDV3, CEBPA, CEBPB, CEBPD, CEBPZ, CELF1, CENATAC, CENPF, CENPH, CENPS, CENPX, CEP63, CERS1, CERS2, CERS6, CETN2, CFL1, CFL2, CGAS, CGN, CHAF1B
11. CHAMP1, CHCHD3, CHCHD5, CHD4, CHD9, CHDH, CHERP, CHKA, CHKB, CHMP1A, CHMP2A, CHMP2B, CHMP4B, CHN1, CHORDC1, CHPT1, CHRAC1, CHTOP, CHUK, CIAO3, CIC, CINP, CIP2A, CISD1, CISD3, CIT, CKAP4, CKAP5, CKS1B, CKS2, CLC, CLCN2, CLGN, CLIC1, CLIC4, CLNS1A, CLPB, CLPP, CLPTM1, CLPX, CLSPN, CLTA, CLTB, CLTC, CLTCL1, CLYBL, CMAS, CMBL, CMC1, CMPK1
12. CMTM6, CMTR1, CNBP, CNDP2, CNEP1R1, CNN2, CNN3, CNOT10, CNOT9, CNTLN, COA3, COA6, COA7, COG1, COG3, COG4, COMMD1, COMMD10, COMMD5, COMMD6, COMMD9, COPB1, COPB2, COPRS, COPS3, COPS4, COPS5, COPS7A, COPS7B, COPZ1, COQ3, COQ9, CORO1A, CORO1C, COTL1, COX17, COX19, COX20, COX4I1, COX5A, COX5B, COX6B1, COX7A2, COX7A2L, COX7C, CPNE1, CPOX, CPS1, CPSF3, CPT1A
13. CPT2, CRAT, CREBBP, CRIP1, CRIP2, CRK, CRLF3, CRNKL1, CROT, CRTC2, CRYAA, CRYAB, CRYBA1, CRYBA4, CRYBB1, CRYBB2, CRYBB3, CRYGS, CRYL1, CRYZ, CS, CSDE1, CSE1L, CSK, CSNK1A1, CSNK1A1L, CSNK1G3, CSNK2A2, CSNK2B, CSRNP2, CSRP1, CSRP2, CSTA, CSTB, CSTF3, CTCF, CTDP1, CTDSP1, CTDSPL2, CTIF, CTNNA1, CTNNB1, CTNNBL1, CTNND1, CTPS1, CTSB, CTTN, CTU2, CUL2, CUL3
14. CUL4B, CWC15, CWC27, CXXC1, CYB561, CYB5A, CYB5B, CYB5R2, CYB5R3, CYB5R4, CYCS, CYFIP2, CYP27A1, CYREN, CYTH1, DAB2, DAD1, DAP, DAP3, DARS1, DARS2, DAXX, DAZAP1, DBI, DBN1, DBNL, DBR1, DBT, DCAF1, DCAF13, DCAF16, DCD, DCP1B, DCPS, DCTN2, DCTN3, DCTN4, DCTN5, DCTPP1, DCUN1D1, DCXR, DDA1, DDAH1, DDB1, DDB2, DDC, DDT, DDX1, DDX10, DDX17
15. DDX19A, DDX19B, DDX21, DDX24, DDX39A, DDX39B, DDX3X, DDX3Y, DDX41, DDX42, DDX46, DDX47, DDX5, DDX51, DDX52, DECR1, DECR2, DEF6, DEF8, DEK, DENND11, DENND5B, DENR, DEPTOR, DERL1, DFFA, DGKA, DGUOK, DHRS1, DHRS2, DHRS4, DHX15, DHX32, DHX36, DHX38, DHX9, DIAPH1, DIAPH2, DIDO1, DIS3, DIS3L2, DKC1, DLAT, DLD, DLG3, DLST, DMGDH, DMWD, DNA2, DNAAF5
16. DNAJA1, DNAJA2, DNAJA3, DNAJB12, DNAJB2, DNAJC11, DNAJC12, DNAJC13, DNAJC19, DNAJC2, DNAJC5, DNAJC6, DNAJC7, DNAJC8, DNAL1, DNM1L, DNM2, DNM3, DNMBP, DNMT1, DNPEP, DNPH1, DOCK10, DOCK2, DOCK5, DOCK7, DOHH, DOK1, DPF2, DPH2, DPM1, DPP3, DPP9, DPY19L4, DPY30, DPYD, DR1, DRG1, DSTN, DTL, DTNB, DTWD1, DTWD2, DTX2, DTX3L, DTYMK, DUS3L, DUSP12, DUSP16, DUSP19
17. DUSP4, DYNC1H1, DYNC1I1, DYNC1I2, DYNLL1, DYNLRB1, DYNLRB2, DYNLT1, E2F1, E2F4, EAPP, EARS2, EBF1, EBNA1BP2, EBP, ECH1, ECHDC1, ECHDC2, ECHS1, ECI1, ECI2, ECPAS, ECT2, EDC4, EDF1, EED, EEF1A1, EEF1A1P5, EEF1A2, EEF1AKMT1, EEF1AKMT2, EEF1B2, EEF1D, EEF1E1, EEF1G, EEF2, EEF2K, EEF2KMT, EFHD2, EFL1, EFTUD2, EGLN1, EGR2, EHD1, EHD3, EHD4, EHHADH, EHMT1, EHMT2, EI24
18. EIF1, EIF1B, EIF2A, EIF2AK2, EIF2AK4, EIF2B1, EIF2B3, EIF2B4, EIF2B5, EIF2D, EIF2S1, EIF2S2, EIF2S3, EIF2S3B, EIF3A, EIF3B, EIF3C, EIF3CL, EIF3D, EIF3E, EIF3F, EIF3I, EIF3J, EIF3K, EIF3L, EIF3M, EIF4A1, EIF4A3, EIF4B, EIF4E, EIF4E2, EIF4EBP1, EIF4ENIF1, EIF4G1, EIF4G2, EIF4H, EIF5A, EIF5A2, EIPR1, ELAVL1, ELL, ELMO1, ELOA, ELOB, ELOVL1, ELOVL5, ELOVL7, EMC2, EMC4, EMC6
19. EMD, EMG1, EML3, EML4, ENDOD1, ENGASE, ENO1, ENO2, ENO3, ENSA, ENY2, EP300, EP400, EPB41L1, EPB41L2, EPB41L3, EPHX2, EPRS1, EPS15, EPS15L1, ERC1, ERCC1, ERCC4, ERCC5, ERGIC3, ERH, ERICH1, ERLIN1, ERLIN2, ERMP1, ERRFI1, ESD, ESF1, ESRRA, ESRRB, ESRRG, ESS2, ESYT1, ETF1, ETFA, ETFB, ETFDH, ETHE1, ETS1, ETV3, ETV6, EWSR1, EXO1, EXOC2, EXOC3
20. EXOC4, EXOC5, EXOSC3, EXOSC4, EXOSC7, EXOSC8, EXOSC9, EYA3, EYA4, EZR, F13A1, F8A3, FABP1, FABP2, FABP3, FABP4, FABP5, FABP6, FABP7, FADS1, FAF2, FAH, FAHD1, FAIM, FAM107B, FAM111B, FAM118A, FAM118B, FAM120A, FAM136A, FAM156A, FAM168A, FAM168B, FAM177A1, FAM219A, FAM50A, FAM50B, FAM53C, FAM76B, FAM83F, FAM83G, FAM86B2, FANCB, FANCL, FARS2, FARSA, FASN, FASTKD1, FASTKD5, FBL
21. FBP1, FBXL15, FBXO22, FBXO45, FBXW2, FBXW8, FBXW9, FDPS, FDX1, FECH, FEM1C, FEN1, FGF1, FH, FHL1, FHL3, FIBP, FIGNL1, FIRRM, FIS1, FIZ1, FKBP15, FKBP1A, FKBP3, FKBP4, FKBP5, FLACC1, FLAD1, FLII, FLNA, FLNB, FMO1, FMO2, FMR1, FN3K, FNBP1, FNBP4, FNDC3A, FNTA, FOCAD, FOSL2, FOXJ2, FOXK1, FOXK2, FOXO1, FOXO3, FOXO4, FOXP3, FPGS, FRA10AC1
22. FRMD8, FRYL, FSAF1, FSCN1, FSD1L, FTH1, FTL, FTO, FUBP1, FUBP3, FXR1, FYB1, FYCO1, FYTTD1, FZR1, G3BP1, G6PD, GAB1, GABARAPL2, GABPB1, GAK, GALM, GAMT, GAPDH, GARS1, GART, GAS2L1, GATA1, GATD3, GATM, GBE1, GCAT, GCC2, GCDH, GCLC, GCLM, GCN1, GDAP1, GDI2, GEMIN4, GEMIN7, GET3, GET4, GFM1, GGA1, GGCX, GGPS1, GIGYF2, GINS2, GINS4
23. GJA1, GLDC, GLI1, GLI2, GLI3, GLMN, GLO1, GLRX, GLRX3, GLS, GLS2, GLTP, GLUD1, GLUL, GLYAT, GLYATL2, GMDS, GMEB1, GMFB, GMFG, GMNN, GMPR2, GMPS, GNB1, GNB2, GNB4, GNG10, GNG12, GNG2, GNG5, GNG7, GNL2, GNL3, GNMT, GNPAT, GNPDA1, GOLGA3, GOLGA5, GOLGB1, GOLM1, GOLM2, GOLT1B, GON7, GOPC, GOSR1, GOSR2, GOT2, GPALPP1, GPAM, GPATCH1
24. GPATCH11, GPATCH4, GPATCH8, GPER1, GPI, GPKOW, GPM6A, GPN1, GPN2, GPT, GPT2, GPX1, GPX8, GRAMD2B, GRAP2, GRB14, GRB2, GRIPAP1, GRK4, GRPEL1, GRPEL2, GSE1, GSK3A, GSN, GSR, GSS, GSTA1, GSTA2, GSTA3, GSTA4, GSTA5, GSTK1, GSTO1, GSTP1, GSTZ1, GTF2A1, GTF2B, GTF2E1, GTF2E2, GTF2F1, GTF2F2, GTF2H1, GTF2I, GTF3C3, GTF3C4, GTF3C5, GTF3C6, GTPBP4, GUK1, GYG1
25. H1-0, H1-1, H1-10, H1-2, H1-3, H1-4, H1-5, H2AC1, H2AC12, H2AC14, H2AC15, H2AC18, H2AC20, H2AC21, H2AC25, H2AC4, H2AC6, H2AC7, H2AJ, H2AX, H2AZ1, H2AZ2, H2BC1, H2BC11, H2BC12, H2BC12L, H2BC13, H2BC14, H2BC15, H2BC17, H2BC18, H2BC19P, H2BC20P, H2BC21, H2BC26, H2BC3, H2BC5, H2BC7, H2BC9, H3-3A, H3-4, H3-5, H3-7, H3C11, H3C15, H3Y1, H3Y2, H4C4, HACD2, HACD3
26. HADH, HADHA, HADHB, HAGH, HARS1, HARS2, HAT1, HAUS3, HAUS5, HAUS8, HAX1, HBA2, HBB, HBD, HBG1, HBG2, HBS1L, HBZ, HCFC1, HCLS1, HDAC1, HDAC2, HDAC5, HDDC2, HDDC3, HDGF, HDHD3, HDLBP, HEATR1, HEBP2, HECTD3, HELT, HERPUD1, HGD, HGH1, HGS, HIBADH, HIBCH, HIC1, HIF1A, HIF1AN, HIGD1A, HIGD2A, HINT1, HINT2, HINT3, HIP1R, HK1, HK2, HMBS
27. HMGA1, HMGA2, HMGB1, HMGB1P1, HMGB2, HMGB3, HMGCL, HMGCS1, HMGCS2, HMGN1, HMGN2, HMGN4, HMOX2, HNF4A, HNRNPA0, HNRNPA1, HNRNPA1L2, HNRNPA2B1, HNRNPA3, HNRNPAB, HNRNPC, HNRNPD, HNRNPDL, HNRNPF, HNRNPH1, HNRNPH2, HNRNPH3, HNRNPK, HNRNPL, HNRNPM, HNRNPR, HNRNPU, HOMER1, HOOK1, HOOK3, HP1BP3, HPD, HPF1, HPRT1, HRAS, HS1BP3, HSD17B10, HSD17B4, HSDL1, HSDL2, HSF1, HSP90AA1, HSP90AB1, HSP90B1, HSPA12A
28. HSPA1A, HSPA1B, HSPA4, HSPA5, HSPA8, HSPA9, HSPB1, HSPD1, HSPE1, HSPH1, HTATIP2, HTATSF1, HTT, HUWE1, HYOU1, IARS1, IARS2, IBA57, ICE1, IDH1, IDH2, IDH3A, IDH3B, IDI1, IER2, IFI16, IFIT2, IFITM2, IFT172, IFT43, IFT81, IGBP1, IGF2BP2, IGF2R, IGHMBP2, IK, IKBKB, IKZF2, IKZF4, IL1A, ILF3, ILK, ILKAP, IMMT, IMPDH2, IMUP, INA, INF2, ING3, ING4
29. ING5, INIP, INO80, INTS1, INTS14, INTS3, INTS4, INTS5, IPMK, IPO11, IPO4, IPO5, IPO7, IPO9, IQGAP1, IRAK4, IRF1, IRF2, IRF2BP2, IRF3, IRF7, ISY1, ITCH, ITGB1, ITPA, ITPK1, IVD, IWS1, JADE1, JADE2, JADE3, JAK1, JARID2, JPT1, JPT2, JUN, JUNB, JUP, KANSL1, KANSL1L, KARS1, KAT14, KAT2A, KAT5, KAT6A, KAT6B, KAT7, KAT8, KATNAL1, KCMF1
30. KCNAB2, KCTD10, KCTD12, KCTD2, KCTD5, KDM1A, KDM3A, KDM3B, KDM4A, KDM4B, KDM5B, KGD4, KHDRBS1, KHSRP, KIAA1143, KIF11, KIF15, KIF1B, KIF20A, KIF21A, KIF2A, KIF2C, KIF3B, KIF5A, KIF5B, KLC4, KLF1, KLHL22, KLHL26, KLHL8, KMT2A, KMT2B, KMT2C, KMT2D, KMT5A, KPNA1, KPNA2, KPNA3, KPNA4, KPNA6, KPNB1, KPTN, KRAS, KRR1, KRT18, KRT6A, KRT6B, KRT6C, KRT7, KRT8
31. KXD1, KYAT3, KYNU, L1TD1, L2HGDH, LACC1, LACTB, LACTB2, LAMTOR4, LAMTOR5, LANCL1, LAP3, LAPTM4A, LARP1, LARP4, LARP4B, LARP6, LARP7, LARS1, LARS2, LASP1, LBR, LCLAT1, LCN10, LCP1, LDB1, LDHA, LDHAL6A, LDHB, LDHD, LDLRAP1, LEMD2, LEMD3, LENG8, LEO1, LETM1, LGALS1, LGALS3, LGALSL, LIG1, LIMA1, LIMD2, LIMS1, LIN28A, LIN37, LIN54, LIN7C, LIN9, LMNA, LMNB1
32. LMNB2, LMO7, LNPEP, LONP2, LPCAT3, LPIN1, LPP, LPXN, LRBA, LRP1, LRPPRC, LRRC47, LRRC59, LRRC8A, LRRFIP1, LSM12, LSM14A, LSM14B, LSM3, LSM4, LSM5, LSM6, LSM7, LSM8, LSP1, LSS, LTA4H, LTO1, LUC7L3, LURAP1L, LUZP1, LXN, LYPLA1, LYPLAL1, LYSMD2, LZTR1, MACF1, MACIR, MACROD1, MACROH2A1, MAD1L1, MAD2L1, MAFG, MAGED2, MAGOH, MAGOHB, MAK16, MALT1, MAML1, MAML3
33. MAN1A2, MAOA, MAOB, MAP1B, MAP2K1, MAP2K2, MAP2K3, MAP2K4, MAP2K5, MAP2K6, MAP2K7, MAP3K1, MAP3K20, MAP3K7, MAP4, MAP4K3, MAP4K4, MAP7, MAP7D2, MAP7D3, MAP9, MAPK1, MAPK14, MAPK1IP1L, MAPK3, MAPK7, MAPKAP1, MAPKAPK3, MAPKBP1, MAPRE1, MAPRE2, MAPT, MARCHF6, MARCHF7, MARCKS, MARVELD1, MASTL, MAT2A, MATR3, MAVS, MAX, MBIP, MBLAC2, MBP, MBTD1, MCCC1, MCCC2, MCEE, MCM2, MCM3
34. MCM3AP, MCM4, MCM5, MCM6, MCM7, MCRIP1, MCRIP2, MCRS1, MCU, MDC1, MDH1, MDH2, MDN1, ME1, ME2, MEAF6, MECOM, MECP2, MECR, MED1, MED11, MED12, MED29, MED30, MED31, MED4, MED6, MED9, MEF2A, MEF2C, MEF2D, MEPCE, METAP1, METAP2, METTL1, METTL13, METTL26, METTL2A, METTL2B, METTL3, MFAP1, MFHAS1, MFSD12, MFSD14A, MFSD6, MGST1, MIB2, MICOS10, MID1IP1, MIDEAS
35. MIEN1, MIF, MIPEP, MIX23, MKI67, MKLN1, MLH1, MLLT1, MLST8, MLXIP, MLYCD, MMAB, MMADHC, MMS19, MMUT, MN1, MNAT1, MND1, MNT, MNX1, MOB1A, MOB1B, MOCS1, MON1B, MON2, MORC2, MORF4L1, MOV10, MPC1, MPDU1, MPHOSPH10, MPHOSPH8, MPI, MPND, MPP1, MPST, MRE11, MRGBP, MRI1, MRPL12, MRPL13, MRPL39, MRPL46, MRPL47, MRPS22, MRPS23, MRPS28, MRPS33, MRPS7, MRPS9
36. MSH2, MSH6, MSI1, MSI2, MSL1, MSN, MSRA, MSRB3, MT-ATP8, MT1A, MT1E, MT1F, MT1G, MT1H, MT1HL1, MT1X, MT2A, MT3, MTA1, MTA2, MTAP, MTARC2, MTCH2, MTDH, MTF1, MTFR2, MTHFD1, MTHFD1L, MTHFD2, MTHFS, MTMR1, MTMR14, MTMR9, MTOR, MTPAP, MTPN, MTREX, MTX2, MVD, MVP, MX1, MYB, MYBBP1A, MYBL1, MYBPC3, MYC, MYG1, MYH10, MYH14, MYH9
37. MYL1, MYL6, MYL7, MYL9, MYLK, MYLK2, MYO10, MYO1C, MYO1D, MYO1G, MYO5A, MYO5B, MYO5C, MYO9B, MYOD1, MYOF, MYRF, MZT1, NAA10, NAA15, NAA30, NAA38, NAA50, NAA60, NACA, NACA2, NACA4P, NADK2, NAE1, NAF1, NAGK, NAMPT, NANS, NAP1L1, NAP1L4, NAPA, NAPEPLD, NARS1, NARS2, NASP, NAT1, NAT10, NAT8B, NAV1, NBAS, NCAPH, NCBP1, NCBP2, NCDN, NCK1
38. NCK2, NCKAP1, NCL, NCOA1, NCOA2, NCOA3, NCOA5, NCOA6, NCOA7, NCOR1, NCOR2, NDC80, NDFIP1, NDRG1, NDRG2, NDRG3, NDUFA11, NDUFA12, NDUFA13, NDUFA2, NDUFA3, NDUFA4, NDUFA5, NDUFA7, NDUFA9, NDUFAB1, NDUFB3, NDUFB4, NDUFB6, NDUFB9, NDUFS1, NDUFS2, NDUFS6, NDUFV1, NDUFV2, NEDD4, NEDD4L, NEDD8, NEFL, NEFM, NEIL2, NEK3, NEK7, NEK9, NELFB, NENF, NES, NET1, NF1, NFAT5
39. NFATC3, NFE2L2, NFE4, NFIC, NFKB1, NFRKB, NGDN, NGLY1, NHERF1, NIF3L1, NIFK, NINJ1, NIPBL, NIPSNAP1, NIPSNAP3A, NISCH, NIT2, NKAP, NLE1, NLN, NMD3, NNMT, NNT, NOL10, NOL9, NOLC1, NONO, NOP16, NOP2, NOP53, NOP56, NPAT, NPC2, NPLOC4, NPM1, NPM3, NR1D1, NR1D2, NR1H4, NR2C2, NR3C1, NR4A1, NR5A1, NRAS, NRBP1, NRDE2, NRGN, NRIP1, NSD3, NSDHL
40. NSF, NSMCE2, NSUN2, NSUN5, NSUN6, NT5C3B, NT5DC1, NTMT1, NTPCR, NUAK1, NUAK2, NUBP1, NUBP2, NUDC, NUDCD2, NUDT2, NUDT21, NUDT3, NUDT4, NUDT5, NUF2, NUMA1, NUP107, NUP133, NUP153, NUP188, NUP205, NUP214, NUP43, NUP50, NUP62, NUP85, NUP88, NUP98, NUSAP1, NUTF2, NVL, NXF1, NXN, NXT1, OARD1, OAS2, OAS3, OASL, OAT, OCIAD2, OCM, OGDH, OGFR, OGT
41. OLA1, OLAH, OMP, OPA1, ORC1, OSBP, OSBPL11, OSBPL6, OSBPL8, OSBPL9, OSGEPL1, OSTF1, OTC, OTUB1, OTUD3, OTUD4, OTUD6B, OTULIN, OXSM, OXSR1, P4HB, PA2G4, PAAF1, PABIR2, PABPC1, PABPN1, PACRGL, PACS1, PACSIN2, PAFAH1B1, PAFAH1B2, PAFAH1B3, PAICS, PAIP1, PAIP2B, PAK1, PAK2, PALM, PALMD, PANK4, PAOX, PAPOLA, PAPOLG, PAPSS1, PARD3, PARG, PARK7, PARN, PARP1, PARP10
42. PARP2, PARVA, PARVG, PASK, PAX7, PBK, PBRM1, PC, PCBD1, PCBD2, PCBP1, PCCA, PCCB, PCDHB2, PCDHB5, PCF11, PCGF1, PCID2, PCK1, PCK2, PCLAF, PCM1, PCMT1, PCNA, PCNP, PCTP, PCYT1A, PDAP1, PDCD10, PDCD11, PDCD2L, PDCD4, PDCD5, PDCD6, PDCD6IP, PDCL, PDCL3, PDE1C, PDE6A, PDE6B, PDE6G, PDHA1, PDHB, PDHX, PDIA3, PDIA4, PDLIM1, PDLIM5, PDP1, PDPK1
43. PDS5A, PDS5B, PDXK, PELP1, PEPD, PER2, PES1, PEX11B, PEX14, PEX19, PEX2, PFDN1, PFDN4, PFDN5, PFDN6, PFKFB1, PFKFB2, PFKL, PFKM, PFKP, PFN1, PFN2, PGAM1, PGAM4, PGAM5, PGD, PGK1, PGK2, PGLS, PGM1, PGM2, PGM3, PHAX, PHB1, PHB2, PHF10, PHF2, PHF20, PHF20L1, PHF23, PHF5A, PHF6, PHGDH, PHIP, PHKB, PHLPP1, PHPT1, PI4K2A, PI4KB, PIAS1
44. PIAS4, PICALM, PIDD1, PIK3C2A, PIK3R1, PIK3R5, PIKFYVE, PIN1, PIP4K2A, PIP4K2B, PIP4K2C, PIP5K1C, PIPOX, PITPNA, PITPNB, PITRM1, PITX1, PJA2, PKIA, PKM, PKMYT1, PKN1, PKN2, PLAA, PLAG1, PLCB3, PLCB4, PLCG1, PLCL2, PLEC, PLEK, PLEK2, PLEKHA5, PLEKHF2, PLEKHM2, PLIN2, PLIN3, PLK1, PLK4, PLN, PLRG1, PLS1, PLXNA4, PML, PMM1, PMM2, PMP2, PMPCA, PNKP, PNMA2
45. PNN, PNO1, PNP, PNPT1, POC5, POLA1, POLB, POLD2, POLD3, POLDIP3, POLE3, POLE4, POLQ, POLR1C, POLR1D, POLR1E, POLR1G, POLR2A, POLR2E, POLR2F, POLR2H, POLR2I, POLR2J, POLR3A, POLR3D, POLR3F, POMC, POMK, POR, PPA1, PPA2, PPAN, PPARGC1A, PPAT, PPCS, PPFIBP1, PPHLN1, PPIA, PPIB, PPID, PPIF, PPIH, PPIL2, PPIL3, PPM1G, PPP1CA, PPP1CB, PPP1CC, PPP1R11, PPP1R12C
46. PPP1R13L, PPP1R14B, PPP1R14C, PPP1R18, PPP1R1A, PPP1R1B, PPP1R2, PPP1R2B, PPP1R7, PPP2R1A, PPP2R1B, PPP2R2A, PPP2R5A, PPP2R5C, PPP2R5E, PPP3CA, PPP3CB, PPP4C, PPP4R3A, PPP5C, PPP6C, PPWD1, PRDX1, PRDX2, PRDX3, PRDX5, PRDX6, PREP, PREPL, PRIM1, PRKAR1A, PRKAR2A, PRKCA, PRKCB, PRKCI, PRKDC, PRKG1, PRKX, PRMT1, PRMT3, PRMT5, PRODH, PRODH2, PROM1, PROSER1, PRP4K, PRPF18, PRPF19, PRPF31, PRPF38B
47. PRPF4, PRPF40A, PRPF40B, PRPF8, PRPSAP1, PRPSAP2, PRR12, PRR14, PRRC2A, PRRC2C, PRRX1, PRTFDC1, PRUNE1, PRUNE2, PSAT1, PSMA1, PSMA2, PSMA3, PSMA4, PSMA5, PSMA6, PSMA7, PSMB1, PSMB10, PSMB2, PSMB3, PSMB4, PSMB6, PSMB9, PSMC1, PSMC2, PSMC3, PSMC4, PSMC5, PSMC6, PSMD1, PSMD11, PSMD12, PSMD13, PSMD2, PSMD5, PSMD7, PSME2, PSME3, PSME3IP1, PSMF1, PSMG1, PSMG3, PSPC1, PSPH
48. PTAR1, PTBP1, PTBP2, PTBP3, PTCD3, PTDSS1, PTEN, PTGES3, PTGR1, PTGR3, PTGS2, PTK2, PTMA, PTMS, PTPA, PTPN1, PTPN11, PTPN12, PTPN9, PTPRN2, PTTG1, PUF60, PUM1, PUM3, PURA, PURB, PUS3, PUS7, PVALB, PXN, PYCR1, PYCR2, PYCR3, PYGB, PYGL, PYGM, PYGO2, PYM1, PYROXD1, Q6ZSR9, QARS1, QDPR, QNG1, QRICH1, QSER1, QTRT1, RAB10, RAB11A, RAB11B, RAB12
49. RAB14, RAB18, RAB1A, RAB1B, RAB21, RAB27A, RAB27B, RAB28, RAB2A, RAB32, RAB34, RAB37, RAB3B, RAB3D, RAB4B, RAB5B, RAB6A, RAB7A, RAB9A, RABEP1, RABEP2, RABGEF1, RABGGTB, RABIF, RABL6, RAC2, RACGAP1, RACK1, RAD18, RAD50, RAD51, RAD54L, RAI14, RALBP1, RALY, RAMAC, RAN, RANBP1, RANBP10, RANBP17, RANBP2, RANBP3, RANBP6, RANBP9, RANGAP1, RAP1GDS1, RAPGEF6, RAPH1, RARS1, RARS2
50. RASA1, RASA2, RASA3, RASSF1, RASSF3, RASSF5, RAVER1, RAVER2, RB1, RBBP4, RBBP6, RBBP7, RBCK1, RBIS, RBM10, RBM12B, RBM14, RBM15, RBM17, RBM22, RBM25, RBM26, RBM28, RBM33, RBM34, RBM39, RBM42, RBM7, RBM8A, RBMS2, RBMX, RBPJ, RBPMS, RBPMS2, RBSN, RBX1, RCC2, RCE1, RDH11, RDH13, RECQL, REL, RELA, RELCH, REPIN1, RER1, RERE, RETREG3, REXO2, RFC2
51. RFC3, RFC4, RFC5, RFESD, RFX5, RFX7, RHO, RHOF, RHOT1, RIC3, RICTOR, RIDA, RIGI, RIMOC1, RIN1, RIOX1, RIPK2, RLBP1, RLIM, RMI1, RMI2, RMND5A, RMND5B, RNASEH2A, RNASEH2B, RNASEH2C, RNASEL, RNF113A, RNF114, RNF115, RNF121, RNF123, RNF126, RNF138, RNF139, RNF17, RNF2, RNF20, RNF214, RNF40, RNF5, RNF7, RNH1, RNPEP, RNPS1, RO60, ROCK1, ROGDI, RPA1, RPA2
52. RPA3, RPAP2, RPAP3, RPE, RPE65, RPL10A, RPL11, RPL12, RPL13, RPL13A, RPL14, RPL23A, RPL24, RPL27, RPL27A, RPL28, RPL29, RPL3, RPL30, RPL31, RPL34, RPL35, RPL35A, RPL36, RPL37, RPL38, RPL4, RPL5, RPL6, RPL7, RPL7A, RPL9P8, RPLP1, RPLP2, RPN1, RPP21, RPP30, RPP38, RPRD1A, RPRD1B, RPRD2, RPS11, RPS12, RPS13, RPS15, RPS16, RPS18, RPS19, RPS2, RPS20
53. RPS21, RPS23, RPS24, RPS25, RPS27A, RPS28, RPS29, RPS3, RPS3A, RPS4X, RPS5, RPS6, RPS6KB1, RPS7, RPS8, RPS9, RPSA, RPSA2, RPTOR, RPUSD1, RRAGB, RRAGC, RRAS2, RRBP1, RRM1, RRP15, RRP1B, RRP9, RRS1, RSAD2, RSBN1L, RSF1, RSL1D1, RSRC2, RSU1, RTN3, RTN4, RTRAF, RTTN, RUBCNL, RUNX1, RUSF1, RUVBL1, RUVBL2, RWDD1, RWDD4, RXRA, RXRG, S100A10, S100A11
54. S100A3, S100A4, S100A6, S100A7, S100B, S100G, S1PR1, SACM1L, SACS, SAE1, SAFB, SAFB2, SAMHD1, SAP130, SAP18, SAP30L, SARDH, SARNP, SARS1, SARS2, SART3, SAT2, SATB1, SBDS, SBNO1, SCAF4, SCAMP1, SCCPDH, SCEL, SCFD1, SCLT1, SCLY, SCP2, SCRN1, SDCBP, SDHA, SDHB, SDSL, SEC13, SEC22A, SEC22B, SEC23A, SEC23B, SEC24B, SEC61B, SEC61G, SELENBP1, SELENOH, SELENOI, SENP8
55. SEPHS1, SEPHS2, SEPTIN11, SEPTIN2, SEPTIN6, SEPTIN7, SEPTIN8, SEPTIN9, SERBP1, SERPINB1, SERPINB3, SERPINB4, SERPINB6, SERPINB9, SERPINH1, SESN2, SET, SETBP1, SF1, SF3A1, SF3A2, SF3A3, SF3B1, SF3B2, SF3B4, SF3B5, SF3B6, SFPQ, SFR1, SFSWAP, SFT2D2, SFTPA1, SFTPA2, SFXN1, SFXN2, SFXN3, SFXN4, SGF29, SGPL1, SGTA, SGTB, SH2D1A, SH3BGRL3, SH3GLB1, SH3GLB2, SH3TC1, SHC1, SHCBP1, SHCBP1L, SHFL
56. SHKBP1, SHMT1, SHMT2, SHROOM1, SHTN1, SIK2, SIN3A, SIPA1L3, SIRT1, SIRT2, SIRT6, SIX4, SKA1, SKIC3, SKIC8, SKP2, SLAIN2, SLC12A2, SLC16A2, SLC18B1, SLC19A1, SLC19A2, SLC1A4, SLC1A5, SLC25A11, SLC25A12, SLC25A13, SLC25A20, SLC25A24, SLC25A3, SLC25A30, SLC25A4, SLC25A5, SLC25A6, SLC27A2, SLC2A1, SLC2A5, SLC30A5, SLC35F2, SLC36A4, SLC38A5, SLC38A6, SLC3A2, SLC46A1, SLC47A1, SLC4A1, SLCO3A1, SLTM, SLU7, SMAD1
57. SMAD2, SMAD3, SMAD4, SMAD5, SMAD7, SMAP, SMARCA2, SMARCA4, SMARCA5, SMARCAD1, SMARCAL1, SMARCC1, SMARCC2, SMARCD1, SMARCD3, SMC1A, SMC1B, SMC2, SMC3, SMC4, SMCHD1, SMG1, SMG5, SMG7, SMG9, SMIM1, SMN1, SMNDC1, SMS, SMTN, SMU1, SMYD3, SNAP23, SNAPIN, SNCA, SND1, SNRNP200, SNRNP70, SNRPA, SNRPA1, SNRPB2, SNRPC, SNRPD2, SNRPD3, SNRPF, SNTB1, SNU13, SNUPN, SNW1, SNX1
58. SNX12, SNX2, SNX24, SNX3, SNX4, SNX5, SNX6, SNX9, SOAT1, SOD1, SOD2, SON, SORBS3, SORD, SOX4, SOX9, SP1, SP100, SP3, SPAG7, SPAG9, SPART, SPATS2L, SPCS2, SPDL1, SPIN1, SPIRE1, SPNS1, SPR, SPRED1, SPRR3, SPRTN, SPRY1, SPRY4, SPRYD4, SPRYD7, SPTAN1, SPTBN1, SPTBN2, SPTY2D1, SQOR, SQSTM1, SRFBP1, SRM, SRP68, SRP72, SRP9, SRRM1, SRRM2, SRRT
59. SRSF1, SRSF11, SRSF2, SRSF3, SRSF5, SRSF6, SRSF7, SRSF8, SRY, SS18, SSB, SSBP1, SSBP2, SSBP3, SSBP4, SSH1, SSH3, SSNA1, SSR3, SSRP1, ST13, ST13P5, STAG2, STAMBPL1, STARD10, STARD13, STARD3NL, STAT1, STAT3, STAT4, STAT6, STAU1, STIL, STIP1, STK11, STK24, STK26, STK3, STK38, STK38L, STK39, STK4, STMN1, STOML2, STRIP1, STRN3, STT3B, STX10, STX12, STX17
60. STX6, STX7, STXBP5L, STXBP6, SUB1, SUCLA2, SUCLG1, SUCLG2, SUDS3, SUFU, SUGCT, SUGT1, SUMO1, SUMO2, SUPT16H, SUPT3H, SUPT4H1, SUPT5H, SUPT6H, SUPV3L1, SUV39H1, SYF2, SYNCRIP, SYNE2, SYNGR1, SYNGR2, SYNGR3, SYNPO, SYNRG, SZRD1, TAB3, TACC1, TACC3, TADA3, TAF1, TAF10, TAF11, TAF15, TAF1B, TAF3, TAF8, TAF9, TAF9B, TAGLN, TAGLN2, TALDO1, TANC1, TANK, TAOK3, TAPT1
61. TARBP1, TARS1, TARS3, TASOR, TAT, TAX1BP3, TBC1D12, TBC1D15, TBC1D2, TBC1D22A, TBC1D22B, TBC1D4, TBCA, TBCB, TBCC, TBCE, TBL1X, TBL1XR1, TBL1Y, TBL3, TBRG1, TBX5, TCEA1, TCEAL4, TCEANC2, TCF20, TCOF1, TCP1, TCTA, TDP2, TEAD1, TEAD3, TECR, TELO2, TERF1, TERF2IP, TESMIN, TET2, TFDP1, TFDP2, TFG, TGFB1I1, TGM2, TGM3, TGM5, THEM4, THNSL1, THOC1, THOC3, THOC5
62. THOC7, THOP1, THRAP3, THTPA, THUMPD1, TIA1, TIAL1, TIGAR, TIMM13, TIMM8B, TIMM9, TINF2, TIPRL, TJAP1, TK1, TKT, TLCD4, TLE3, TLE4, TLK1, TLN1, TLNRD1, TLX1, TMCC1, TMED8, TMED9, TMEM127, TMEM201, TMEM208, TMEM214, TMEM242, TMEM243, TMEM245, TMEM254, TMEM256, TMEM258, TMEM259, TMEM30A, TMEM33, TMEM40, TMEM43, TMEM47, TMEM50A, TMEM50B, TMLHE, TMPO, TMSB10, TMSB4X, TNFAIP3, TNNC1
63. TNNC2, TNNI1, TNNI2, TNNI3, TNNT2, TNNT3, TNPO1, TNPO2, TNPO3, TOE1, TOLLIP, TOM1, TOMM22, TOMM5, TOMM6, TOMM70, TOP1, TOP2A, TOP2B, TOR1AIP2, TP53, TP53I3, TPD52L2, TPI1, TPM1, TPM2, TPM3, TPM4, TPMT, TPP2, TPPP3, TPR, TPX2, TRA2A, TRA2B, TRABD, TRAF2, TRAFD1, TRAP1, TRAPPC11, TRERF1, TRIAP1, TRIM25, TRIM28, TRIM3, TRIM32, TRIM33, TRIM35, TRIM37, TRIM47
64. TRIM5, TRIM50, TRIM65, TRIM71, TRIP11, TRIP12, TRIP13, TRIP4, TRIR, TRMT11, TRMT13, TRMT61A, TRNT1, TRPC4AP, TRPM7, TRPT1, TRRAP, TRUB1, TSC22D3, TSEN54, TSG101, TSN, TSSC4, TST, TTC28, TTC38, TTC4, TTK, TUBA1A, TUBA1B, TUBA1C, TUBA3C, TUBA3D, TUBA3E, TUBA4A, TUBB, TUBB2A, TUBB2B, TUBB4B, TUBGCP3, TUFM, TVP23B, TVP23C, TWF1, TWF2, TXN, TXN2, TXNDC17, TXNRD1, U2AF1
65. U2AF1L4, U2AF2, U2SURP, UACA, UBA1, UBA2, UBA3, UBA6, UBAC1, UBALD2, UBAP2L, UBD, UBE2C, UBE2E1, UBE2E2, UBE2E3, UBE2F, UBE2G1, UBE2G2, UBE2H, UBE2I, UBE2K, UBE2L3, UBE2M, UBE2N, UBE2NL, UBE2Q1, UBE2S, UBE2V1, UBE2V2, UBE3B, UBE3D, UBE4A, UBE4B, UBIAD1, UBLCP1, UBN1, UBN2, UBQLN1, UBQLN2, UBR1, UBR2, UBR4, UBR5, UBTF, UBXN1, UBXN2B, UBXN7, UCHL1, UCHL5
66. UCK2, UFD1, UFL1, UFSP2, UGCG, UGDH, UGP2, UHRF1, ULK1, UMPS, UNC119B, UNC45A, UNC50, UNG, UQCRB, UQCRC1, UQCRC2, UQCRH, UQCRHL, UQCRQ, URI1, UROD, USO1, USP10, USP11, USP14, USP15, USP22, USP3, USP31, USP47, USP48, USP5, USP6NL, USP7, UTP15, UTP3, UXS1, VAC14, VAMP2, VAMP3, VAMP7, VAMP8, VAPA, VAPB, VARS1, VASP, VAT1, VBP1, VCL
67. VCP, VCPIP1, VCPKMT, VDAC1, VDAC2, VDAC3, VEZF1, VGLL4, VIM, VIRMA, VMA12, VMP1, VPS11, VPS13C, VPS13D, VPS18, VPS28, VPS29, VPS33B, VPS4A, VPS50, VPS51, VPS52, VPS53, VTA1, VTI1B, WAC, WAPL, WASHC3, WASHC4, WASL, WBP11, WDCP, WDHD1, WDR1, WDR12, WDR13, WDR20, WDR33, WDR4, WDR44, WDR48, WDR5, WDR6, WDR62, WDR70, WDR75, WDR83OS, WFS1, WRN
68. WRNIP1, WTAP, XAB2, XBP1, XPA, XPNPEP1, XPO1, XPO5, XPO6, XPO7, XPOT, XRCC3, XRCC5, XRCC6, XRN2, YARS1, YARS2, YBX1, YBX3, YIF1A, YIF1B, YIPF2, YIPF3, YIPF6, YTHDF1, YTHDF2, YTHDF3, YWHAB, YWHAE, YWHAG, YWHAH, YWHAQ, YWHAZ, ZAP70, ZBTB43, ZBTB7B, ZBTB8OS, ZC3H14, ZC3H18, ZC3HAV1, ZC3HAV1L, ZC3HC1, ZCCHC17, ZCCHC8, ZDHHC13, ZEB2, ZER1, ZFAND1, ZFAND5, ZFAND6
69. ZFC3H1, ZFHX4, ZFR, ZGPAT, ZMAT2, ZMYM4, ZMYND8, ZNF143, ZNF148, ZNF16, ZNF195, ZNF22, ZNF277, ZNF280B, ZNF292, ZNF316, ZNF326, ZNF346, ZNF430, ZNF444, ZNF48, ZNF503, ZNF532, ZNF618, ZNF622, ZNF668, ZNF703, ZNF749, ZNF783, ZNF830, ZNHIT2, ZNRD2, ZRANB2, ZUP1, ZW10, ZYX, ZZEF1, ZZZ3